TASL: pathway-derived functional interactions
Reactome functional interaction network. Organism: Homo sapiens.

- TASL is acted on by [catalysis] CHUK, IKBKB, IKBKG.
- TASL is functionally linked, without direction, to [same complex, shared input] IRF5, SLC15A4.